(5Z)-icosenoate biosynthesis

Source: MetaCyc pathway diagram

Processes:
1. icosanoyl-CoA + 2 a ferrocytochrome b5 + 2 H+ + O2 => 2 H2O + 2 a ferricytochrome b5 + (5Z)-icosenoyl-CoA
   catalysed by: acyl-CoA 5-desaturase

Identifier: PWY-5361
